Organism: Homo sapiens
Source: UniProt keyword, keyword

Members (19):
- DUOX2, DUOXA2, FOXE1, GLIS3, IGSF1, IRS4, IYD, KMT2D, NKX2-1, NKX2-5, PAX8, SLC5A5, TBL1X, TG, THRA, TPO, TRHR, TSHB, TSHR

Category: Congenital hypothyroidism